Reactions recorded in ECMDB (Escherichia coli K-12 MG1655)

2 PG(10:0(3-OH)/16:1(9Z)) => Glycerol + CL(10:0(3-OH)/16:1(9Z)/10:0(3-OH)/16:1(9Z)) (PW_R005305)
2 PG(10:0(3-OH)/17:0cycw7c) => Glycerol + CL(10:0(3-OH)/17:0cycw7c/10:0(3-OH)/17:0cycw7c) (PW_R005309)
1,4-Dihydroxy-2-naphthoyl-CoA + Water => Coenzyme A + 1,4-Dihydroxy-2-naphthoic acid + Hydrogen ion (PMID 21988831)
2 PG(10:0(3-OH)/19:0cycv8c) => Glycerol + CL(10:0(3-OH)/19:0cycv8c/10:0(3-OH)/19:0cycv8c) (PW_R005318)
2 PG(10:0(3-OH)/19:iso) => Glycerol + CL(10:0(3-OH)/19:iso/10:0(3-OH)/19:iso) (PW_R005322)
2 PG(10:0/10:0(3-OH)) => Glycerol + CL(10:0/10:0(3-OH)/10:0/10:0(3-OH)) (PW_R005326)
2 PG(10:0/12:0(3-OH)) => Glycerol + CL(10:0/12:0(3-OH)/10:0/12:0(3-OH)) (PW_R005330)
2 PG(12:0(3-OH)/10:0(3-OH)) => Glycerol + CL(12:0(3-OH)/10:0(3-OH)/12:0(3-OH)/10:0(3-OH)) (PW_R005341)
2 PG(12:0(3-OH)/10:0) => Glycerol + CL(12:0(3-OH)/10:0/12:0(3-OH)/10:0) (PW_R005346)
2 PG(12:0(3-OH)/14:0(3-OH)) => CL(12:0(3-OH)/14:0(3-OH)/12:0(3-OH)/14:0(3-OH)) + Glycerol (PW_R005364)
2 PG(12:0(3-OH)/14:0) => Glycerol + CL(12:0(3-OH)/14:0/12:0(3-OH)/14:0) (PW_R005369)
2 PG(12:0(3-OH)/15:0) => CL(12:0(3-OH)/15:0/12:0(3-OH)/15:0) + Glycerol (PW_R005373)
2 PG(12:0(3-OH)/15:0cyclo) => Glycerol + CL(12:0(3-OH)/15:0cyclo/12:0(3-OH)/15:0cyclo) (PW_R005377)
Dihydroxyacetone phosphate + Iminoaspartic acid <=> 2 Water + Phosphate + Quinolinic acid (R04292; PMID 21988831)
2 PG(12:0(3-OH)/17:0cycw7c) => Glycerol + CL(12:0(3-OH)/17:0cycw7c/12:0(3-OH)/17:0cycw7c) (PW_R005382)
2 PG(12:0(3-OH)/18:1(9Z)) => Glycerol + CL(12:0(3-OH)/18:1(9Z)/12:0(3-OH)/18:1(9Z)) (PW_R005391)
2 PG(12:0(3-OH)/19:0cycv8c) => Glycerol + CL(12:0(3-OH)/19:0cycv8c/12:0(3-OH)/19:0cycv8c) (PW_R005395)
2 PG(12:0(3-OH)/19:iso) => Glycerol + CL(12:0(3-OH)/19:iso/12:0(3-OH)/19:iso) (PW_R005399)
2 PG(12:0/10:0(3-OH)) => CL(12:0/10:0(3-OH)/12:0/10:0(3-OH)) + Glycerol (PW_R005403)
2 PG(12:0/12:0) => Glycerol + cardiolipin (tetradodecanoyl, n-C12:0) (PW_R005410)
2 PG(12:0/14:0(3-OH)) => Glycerol + CL(12:0/14:0(3-OH)/12:0/14:0(3-OH)) (PW_R005416)
2 PG(12:0/19:iso) => Glycerol + CL(12:0/19:iso/12:0/19:iso) (PW_R005424)
2 PG(14:0(3-OH)/12:0(3-OH)) => CL(14:0(3-OH)/12:0(3-OH)/14:0(3-OH)/12:0(3-OH)) + Glycerol (PW_R005428)
2 PG(14:0(3-OH)/12:0) => Glycerol + CL(14:0(3-OH)/12:0/14:0(3-OH)/12:0) (PW_R005432)
2 PG(14:0(3-OH)/16:1(9Z)) => Glycerol + CL(14:0(3-OH)/16:1(9Z)/14:0(3-OH)/16:1(9Z)) (PW_R005449)
2 PG(14:0(3-OH)/17:0cycw7c) => Glycerol + CL(14:0(3-OH)/17:0cycw7c/14:0(3-OH)/17:0cycw7c) (PW_R005457)
2 PG(14:0/12:0(3-OH)) => Glycerol + CL(14:0/12:0(3-OH)/14:0/12:0(3-OH)) (PW_R005462)
2 PG(15:0/10:0(3-OH)) => Glycerol + CL(15:0/10:0(3-OH)/15:0/10:0(3-OH)) (PW_R005470)
2 PG(15:0/12:0(3-OH)) => Glycerol + CL(15:0/12:0(3-OH)/15:0/12:0(3-OH)) (PW_R005474)
2 PG(15:0cyclo/10:0(3-OH)) => Glycerol + CL(15:0cyclo/10:0(3-OH)/15:0cyclo/10:0(3-OH)) (PW_R005482)
2 PG(16:0/10:0(3-OH)) => Glycerol + CL(16:0/10:0(3-OH)/16:0/10:0(3-OH)) (PW_R005486)
2 PG(16:0/14:0(3-OH)) => Glycerol + CL(16:0/14:0(3-OH)/16:0/14:0(3-OH)) (PW_R005490)
2 PG(16:1(9Z)/14:0(3-OH)) => Glycerol + CL(16:1(9Z)/14:0(3-OH)/16:1(9Z)/14:0(3-OH)) (PW_R005504)
2 PG(17:0cycw7c/10:0(3-OH)) => Glycerol + CL(17:0cycw7c/10:0(3-OH)/17:0cycw7c/10:0(3-OH)) (PW_R005533)
2 PG(17:0cycw7c/12:0(3-OH)) => Glycerol + CL(17:0cycw7c/12:0(3-OH)/17:0cycw7c/12:0(3-OH)) (PW_R005541)
Guanosine triphosphate + 3 Water => Formic acid + Pyrophosphate + 2 Hydrogen ion + 2,5-Diamino-6-(5'-phosphoribosylamino)-4-pyrimidineone (PW_R005542)
Glutathione + 1-Nitronaphthalene-5,6-oxide => 1-Nitro-5-glutathionyl-6-hydroxy-5,6-dihydronaphthalene (PW_R005406)
1-Nitronaphthalene-5,6-oxide + Glutathione => 1-Nitro-5-hydroxy-6-glutathionyl-5,6-dihydronaphthalene (PW_R005409)
Glutathione + 1-Nitronaphthalene-7,8-oxide => 1-Nitro-7-glutathionyl-8-hydroxy-7,8-dihydronaphthalene (PW_R005412)
1-Nitronaphthalene-7,8-oxide + Glutathione => 1-Nitro-7-hydroxy-8-glutathionyl-7,8-dihydronaphthalene (PW_R005415)
Glutathione + 2,2-Dichloroacetaldehyde => S-(Formylmethyl)glutathione (PW_R005505)
Glutathione + Bromobenzene-2,3-oxide => 2,3-Dihydro-2-S-glutathionyl-3-hydroxy bromobenzene (PW_R005512)
a-Kdo-(2->4)-a-Kdo-(2->6)-lipid IVA + PE(12:0/10:0) => 1,2-Diacyl-sn-glycerol (didodecanoyl, n-C12:0) + phosphoethanolamine-Kdo2-lipid A + Phosphoethanolamine KDO(2)-lipid (A) (PW_R005296)
PE(16:0/16:0) + a-Kdo-(2->4)-a-Kdo-(2->6)-lipid IVA => phosphoethanolamine-Kdo2-lipid A + 1,2-dihexadecanoyl-rac-glycerol + Phosphoethanolamine KDO(2)-lipid (A) (PW_R005310)
Galactose 1-phosphate + UDP-Glucose <=> Glucose 1-phosphate + Uridine diphosphategalactose (R00955; PMID 21988831)
Adenosine triphosphate + Water + 1,6-Anhydro-N-acetylmuramate <=> Adenosine diphosphate + MurNAc-6-P + ADP (PW_R005315)
1-Amino-2-propanol + NAD + 4,5-Dihydro-4-hydroxy-5-S-glutathionyl-benzo[a]pyrene <= NADH + Hydrogen ion + Aminoacetone (PW_R005365)
2(alpha-D-Mannosyl)-D-glycerate + HPr - phosphorylated => 2(alpha-D-Mannosyl-6-phosphate)-D-glycerate + HPr (PW_RCT000177)
DG(17:0cycw7c/12:0/0:0) + Cytidine triphosphate + Hydrogen ion => CDP-DG(17:0cycw7c/12:0) + Pyrophosphate (PW_R005543)
2 DG(17:0cycw7c/19:iso/0:0) + Cytidine triphosphate + Hydrogen ion => 2 CDP-DG(17:0cycw7c/19:iso) + Pyrophosphate (PW_R005551)
DG(18:1(11Z)/10:0/0:0) + Cytidine triphosphate + Hydrogen ion => CDP-DG(18:1(11Z)/10:0) + Pyrophosphate (PW_R005566)
DG(18:1(11Z)/12:0/0:0) + Cytidine triphosphate + Hydrogen ion => CDP-DG(18:1(11Z)/12:0) + Pyrophosphate (PW_R005570)
UDP-Glucose <=> Uridine diphosphategalactose (R00291; PMID 22102590, 21988831)
DG(18:1(11Z)/17:0/0:0) + Cytidine triphosphate + Hydrogen ion => CDP-DG(18:1(11Z)/17:0) + Pyrophosphate (PW_R005574)
2 DG(18:1(11Z)/19:0/0:0) + Cytidine triphosphate + Hydrogen ion => 2 CDP-DG(18:1(11Z)/19:0) + Pyrophosphate (PW_R005578)
2 CDP-DG(18:1(11Z)/19:0) + Cytidine triphosphate + Hydrogen ion => 2 PGP(18:1(11Z)/19:0) + Pyrophosphate (PW_R005582)
2 DG(18:1(9Z)/12:0(3-OH)/0:0) + Cytidine triphosphate + Hydrogen ion => 2 CDP-DG(18:1(9Z)/12:0(3-OH)) + Pyrophosphate (PW_R005586)
2 DG(19:0/16:1(9Z)/0:0) + Cytidine triphosphate + Hydrogen ion => 2 CDP-DG(19:0/16:1(9Z)) + Pyrophosphate (PW_R005590)
2 DG(19:0/18:1(11Z)/0:0) + Cytidine triphosphate + Hydrogen ion => 2 CDP-DG(19:0/18:1(11Z)) + Pyrophosphate (PW_R005596)
2 DG(19:0cycv8c/10:0(3-OH)/0:0) + Cytidine triphosphate + Hydrogen ion => 2 CDP-DG(19:0cycv8c/10:0(3-OH)) + Pyrophosphate (PW_R005602)